Hydroxamic Acids
Rattus norvegicus, Comparative Toxicogenomics Database, MeSH D006877

Hydroxamic Acids analog results in decreased activity of protein:
- Alox5 (PMID 7922131)

Interactions in context:
- [Decitabine co-treated with Hydroxamic Acids analog] results in increased secretion of ALB protein (PMID 21445578)
- Hydroxamic Acids analog promotes the reaction [Trinitrobenzenesulfonic Acid results in increased expression of BECN1 protein] (PMID 30503585)
- Hydroxamic Acids analog promotes the reaction [Trinitrobenzenesulfonic Acid results in increased expression of CASP12 protein modified form] (PMID 30503585)
- Hydroxamic Acids analog promotes the reaction [Trinitrobenzenesulfonic Acid results in increased expression of CASP9 protein modified form] (PMID 30503585)
- Hydroxamic Acids analog promotes the reaction [Trinitrobenzenesulfonic Acid results in increased expression of CCL2 mRNA] (PMID 30503585)
- [Decitabine co-treated with Hydroxamic Acids analog] results in decreased expression of CDK1 (PMID 21445578)
- [Decitabine co-treated with Hydroxamic Acids analog] results in increased expression of CYP1A1 (PMID 21445578)
- Hydroxamic Acids analog promotes the reaction [Trinitrobenzenesulfonic Acid results in increased expression of ICAM1 mRNA] (PMID 30503585)
- Hydroxamic Acids analog promotes the reaction [Trinitrobenzenesulfonic Acid results in increased expression of IL6 mRNA] (PMID 30503585)
- Hydroxamic Acids inhibits the reaction [1,2-Dimethylhydrazine results in increased expression of IL6 protein] (PMID 25824412)
- Hydroxamic Acids analog promotes the reaction [Trinitrobenzenesulfonic Acid results in increased expression of MPO protein] (PMID 30503585)
- Hydroxamic Acids analog promotes the reaction [Trinitrobenzenesulfonic Acid results in increased expression of NOS2 mRNA] (PMID 30503585)
- Hydroxamic Acids analog promotes the reaction [Trinitrobenzenesulfonic Acid results in increased expression of TNF mRNA] (PMID 30503585)
- Hydroxamic Acids inhibits the reaction [1,2-Dimethylhydrazine results in increased expression of TNF protein] (PMID 25824412)
- Hydroxamic Acids analog promotes the reaction [Trinitrobenzenesulfonic Acid results in increased expression of VCAM1 mRNA] (PMID 30503585)

Effects on cell and tissue processes:
- [Decitabine co-treated with Hydroxamic Acids analog] results in decreased cell population proliferation, in Hepatocytes, Cells, Cultured (PMID 21445578)
- Hydroxamic Acids analog promotes the reaction [Trinitrobenzenesulfonic Acid results in decreased glutathione derivative biosynthetic process], in Colon (PMID 30503585)
- Hydroxamic Acids analog promotes the reaction [Trinitrobenzenesulfonic Acid results in increased glutathione metabolic process], in Colon (PMID 30503585)
- Hydroxamic Acids analog promotes the reaction [[Trinitrobenzenesulfonic Acid results in increased glutathione metabolic process] which results in decreased abundance of Glutathione], in Colon (PMID 30503585)
- Hydroxamic Acids analog promotes the reaction [Trinitrobenzenesulfonic Acid results in increased positive regulation of apoptotic process], in Colon (PMID 30503585)
- Hydroxamic Acids analog promotes the reaction [Trinitrobenzenesulfonic Acid results in increased positive regulation of nitric oxide biosynthetic process], in Colon (PMID 30503585)
- Hydroxamic Acids analog results in increased response to toxic substance, in Colon (PMID 30503585)
- [Hydroxamic Acids analog results in increased response to toxic substance] which results in increased susceptibility to Trinitrobenzenesulfonic Acid, in Colon (PMID 30503585)
- Hydroxamic Acids analog results in decreased sulfur compound biosynthetic process, in Colon (PMID 30503585)
- [Hydroxamic Acids analog results in decreased sulfur compound biosynthetic process] which results in decreased chemical synthesis of Sulfur Dioxide, in Colon (PMID 30503585)
